SHMT1 (Homo sapiens): relations recorded in Recon X
These relations were computed from reaction records, so a cited paper may support only one of the underlying steps.

SHMT1 catalyses a step that follows the step catalysed by ALDH1A3 [PMID 6884990, 8505317, 8611185, 9038835, 12810727]; ALDH1L1 [PMID 2733692, 8505317, 8611185, 9038835, 9753690, 18848533 and 2 more]; ALDH3A1 [PMID 6884990, 8505317, 8611185, 9038835, 12810727]; ALDH3B1 [PMID 6884990, 8505317, 8611185, 9038835, 12810727]; ALDH3B2 [PMID 6884990, 8505317, 8611185, 9038835, 12810727]; ANPEP [PMID 8505317, 8611185, 9038835, 12675513]; ATIC [PMID 8505317, 8611185, 9038835, 9378707, 11948179, 14966129]; BAAT [PMID 8505317, 8611185, 9038835, 11980911]; CNDP1 [PMID 4919261, 6993048, 8505317, 8611185, 9038835, 12473676 and 1 more]; CNDP2 [PMID 964683, 4074331, 4919261, 6993048, 8505317, 8611185 and 4 more]; DHFR [PMID 6323448, 6504041, 8505317, 8611185, 9038835]; DPEP1 [PMID 964683, 4074331, 6293969, 8505317, 8611185, 9038835]; ENPP1 [PMID 3741411, 6884990, 8505317, 8611185, 9038835, 10884298 and 3 more]; GATM [PMID 8505317, 8547310, 8611185, 9038835]; HACD1 [PMID 8505317, 8602861, 8611185, 8661012, 9038835, 10395894 and 2 more]; HACD2 [PMID 8505317, 8602861, 8611185, 8661012, 9038835, 10395894 and 2 more]; HSD17B4 [PMID 1119805, 2383427, 8505317, 8611185, 9038835]; LAP3 [PMID 8505317, 8611185, 9038835, 12675513]; MTHFD1 [PMID 2786332, 8505317, 8611185, 9038835]; MTHFD2L [PMID 2786332, 8505317, 8611185, 9038835]; MTR [PMID 2407589, 8505317, 8611185, 8968736, 9013615, 9038835]; NUDT12 [PMID 3741411, 6884990, 8505317, 8611185, 9038835, 10884298 and 3 more]; PEPD [PMID 2317925, 8505317, 8611185, 9038835, 14580160, 15552267 and 1 more]; PLD2 [PMID 8505317, 8611185, 9038835, 11182251]; PSPH [PMID 8505317, 8611185, 9038835, 9188776, 9573387, 9753690 and 1 more].
SHMT1 catalyses a step that follows the step catalysed by PTDSS1 [PMID 8505317, 8611185, 9038835]; PTDSS2 [PMID 8505317, 8611185, 9038835, 19014349]; SLC19A1 [PMID 8505317, 8611185, 9038835, 11375437, 14770311]; SLC1A4 [PMID 8505317, 8611185, 9038835, 14530974]; SLC1A5 [PMID 8505317, 8611185, 9038835, 14530974]; SLC36A1 [PMID 8505317, 8611185, 9038835, 11390972, 11959859, 12809675]; SLC38A1 [PMID 8505317, 8611185, 9038835, 10747860, 10891391, 10930503 and 3 more]; SLC38A2 [PMID 8505317, 8611185, 9038835, 10747860, 10891391, 10930503 and 3 more]; SLC38A4 [PMID 8505317, 8611185, 9038835, 10747860, 10891391, 10930503 and 3 more]; SLC38A5 [PMID 8505317, 8611185, 9038835, 12845534, 18195088]; SLC3A1 [PMID 8505317, 8611185, 9038835, 14770310]; SLC3A2 [PMID 8505317, 8611185, 9038835, 10734121, 10863037, 14770310]; SLC6A14 [PMID 8505317, 8611185, 9038835, 10747860, 10891391, 10930503 and 4 more]; SLC6A5 [PMID 8505317, 8611185, 9038835, 12719981]; SLC7A10 [PMID 8505317, 8611185, 9038835, 10734121, 10863037, 14770310]; SLC7A5 [PMID 8505317, 8611185, 9038835, 14770309, 14770310]; SLC7A6 [PMID 8505317, 8611185, 9038835, 14770309, 14770310]; SLC7A7 [PMID 8505317, 8611185, 9038835, 14770310]; SLC7A8 [PMID 8505317, 8611185, 9038835, 10734121, 10863037, 14770310]; TMLHE [PMID 627563, 11431483, 11802770]; TPP1 [PMID 3293467, 4778946, 6746633, 7171621, 8505317, 8611185 and 1 more].
SHMT1 catalyses a step that precedes the step catalysed by ALDH1A3 [PMID 627563, 6884990, 8505317, 8611185, 9038835, 12810727]; ALDH3A1 [PMID 627563, 6884990, 8505317, 8611185, 9038835, 12810727]; ALDH3B1 [PMID 627563, 6884990, 8505317, 8611185, 9038835, 12810727]; ALDH3B2 [PMID 627563, 6884990, 8505317, 8611185, 9038835, 12810727]; ALDH9A1 [PMID 627563, 2925663, 3110140, 6795186, 8645224, 8786138 and 3 more]; ATIC [PMID 8505317, 8611185, 9038835, 9378707, 11948179, 14966129]; BAAT [PMID 627563, 8505317, 8611185, 9038835, 11980911]; CAD [PMID 6469715, 8505317, 8611185, 9038835, 10347152]; CNDP1 [PMID 627563, 4919261, 6993048, 8505317, 8611185, 9038835 and 2 more]; CNDP2 [PMID 627563, 964683, 4074331, 4919261, 6993048, 8505317 and 4 more]; DHFR [PMID 6504041, 8505317, 8611185, 9038835]; DPEP1 [PMID 627563, 964683, 4074331, 8505317, 8611185, 9038835]; ENPP1 [PMID 627563, 3741411, 6884990, 8505317, 8611185, 9038835 and 4 more]; FPGS [PMID 8505317, 8611185, 9038835, 10777604]; FTCD [PMID 8505317, 8611185, 9038835, 12815595]; GATM [PMID 627563, 3800397, 8505317, 8547310, 8611185, 9038835]; GNMT [PMID 627563, 3110140, 6795186, 8505317, 8611185, 9038835 and 5 more]; GSS [PMID 447639, 627563, 3110140, 6795186, 7646467, 8505317 and 6 more]; HSD17B4 [PMID 1119805, 2383427, 8505317, 8611185, 9038835]; MTHFD1 [PMID 1881876, 2786332, 8505317, 8611185, 9038835]; MTHFD2L [PMID 2786332, 8505317, 8611185, 9038835, 21163947]; NUDT12 [PMID 627563, 3741411, 6884990, 8505317, 8611185, 9038835 and 4 more]; PEPD [PMID 627563, 2317925, 8505317, 8611185, 9038835, 14580160 and 2 more]; PLD2 [PMID 8505317, 8611185, 9038835, 11182251]; PTDSS1 [PMID 8505317, 8611185, 9038835, 19014349].
SHMT1 catalyses a step that precedes the step catalysed by PTDSS2 [PMID 8505317, 8611185, 9038835, 19014349]; SDS [PMID 2674117, 8505317, 8611185, 9038835, 18342636]; SLC19A1 [PMID 8505317, 8611185, 9038835, 11375437, 14770311]; SLC1A4 [PMID 8505317, 8611185, 9038835, 14530974]; SLC1A5 [PMID 8505317, 8611185, 9038835, 14530974]; SLC32A1 [PMID 627563, 8505317, 8611185, 9038835, 12750892, 15383652]; SLC36A1 [PMID 627563, 8505317, 8611185, 9038835, 11390972, 11959859]; SLC38A5 [PMID 627563, 8505317, 8611185, 9038835, 12845534, 18195088]; SLC3A1 [PMID 8505317, 8611185, 9038835]; SLC3A2 [PMID 627563, 8505317, 8611185, 9038835, 10734121, 10863037 and 1 more]; SLC6A5 [PMID 627563, 8505317, 8611185, 9038835, 12719981]; SLC7A10 [PMID 627563, 8505317, 8611185, 9038835, 10734121, 10863037 and 1 more]; SLC7A5 [PMID 627563, 8505317, 8611185, 9038835, 14770309, 14770310]; SLC7A6 [PMID 627563, 8505317, 8611185, 9038835, 14770309, 14770310]; SLC7A8 [PMID 627563, 8505317, 8611185, 9038835, 10734121, 10863037 and 1 more]; SLC7A9 [PMID 8505317, 8611185, 9038835]; SPTLC1 [PMID 8505317, 8611185, 9038835, 9363775]; SPTLC2 [PMID 8505317, 8611185, 9038835, 9363775]; TPP1 [PMID 627563, 3293467, 4778946, 6746633, 7171621, 8505317 and 2 more]; TYMS [PMID 2243092, 2656695, 8505317, 8611185, 9038835, 14967037].
SHMT1 controls consumption of (6R)-5,10-methylenetetrahydrofolate(2-) [PMID 8505317, 8611185, 9038835]; (6S)-5,6,7,8-tetrahydrofolate(2-) [PMID 8505317, 8611185, 9038835]; 3-hydroxy-N(6),N(6),N(6)-trimethyl-L-lysine [PMID 627563]; L-serine [PMID 8505317, 8611185, 9038835]; glycine [PMID 8505317, 8611185, 9038835].
SHMT1 controls production of (6R)-5,10-methylenetetrahydrofolate(2-) [PMID 8505317, 8611185, 9038835]; (6S)-5,6,7,8-tetrahydrofolate(2-) [PMID 8505317, 8611185, 9038835]; 4-trimethylammoniobutanal [PMID 627563, 3110140, 6795186, 11802770]; L-serine [PMID 8505317, 8611185, 9038835]; glycine [PMID 627563, 8505317, 8611185, 9038835].